MNXR203363: reaction in the MetaNetX namespace

Reaction: a 2'-deoxyuridine in double-stranded DNA (MNXM1135053) + H2O (WATER) = uracil (MNXM1368456) + a 2'-deoxyribose 5'-monophosphate in double-stranded DNA (MNXM1563200)
Not balanced or not checked.

The same reaction in each source database:
- Rhea 81455: a 2'-deoxyuridine in double-stranded DNA + H2O = a 2'-deoxyribose 5'-monophosphate in double-stranded DNA + uracil
